MXI1: pathway-derived functional interactions
Reactome functional interaction network. Organism: Homo sapiens.

MXI1 acts on [expression control] BRCA1, CCT5, ETV4, GMEB2, HIRA, KLF1, MAPK1, RFX1, SPI1, STAT5A, THAP7, WDR74, ZNF280A, ZNF280B, ZNF595, ZNF653, ZNF718.
MXI1 is acted on by [expression control] RFX5, SIX5.